Fatty acid and lipid metabolism

Organism: Oryza sativa
Source: Plant Reactome R-OSA-3906998; GO: lipid metabolic process (GO:0006629)

Part of: Metabolism and regulation
Child pathways:
- Choline biosynthesis I (followed by: Choline biosynthesis III)
- Choline biosynthesis III
- Acyl-CoA synthetase pathway
- Cholesterol biosynthesis I
- Cholesterol biosynthesis II (via 24,25-dihydrolanosterol)
- Cholesterol biosynthesis III (via desmosterol)
- Glycolipid desaturation
- Lipid-A-precursor biosynthesis
- Cardiolipin biosynthesis
- Phospholipid biosynthesis I
- Sphingolipid metabolism

Participating genes (sub-pathways included) (88): CERK, CPCT, GL1-11, GL1-8, GL1-9, LOC4325310, LOC4339516, LOC_OS03G18070, LOC_OS03G59040, LOC_OS07G01200, LOC_OS07G23430.1, LOC_OS11G01340, LOC_Os04g04640, Os01g0103600, Os01g0183000, Os01g0695100, Os01g0717000, Os01g0722100, Os01g0752600, Os01g0782200, Os01g0782500, Os01g0789100, Os01g0796500, Os01g0801600, Os01g0928600, Os01g0928700, Os01g0928800, Os01g0939600, Os01g0971600, Os02g0119800, Os02g0173500, Os02g0581300, Os02g0639600, Os02g0701900, Os02g0716500, Os02g0728300, Os02g0745700, Os02g0806900, Os03g0119100, Os03g0252800, Os03g0264000, Os03g0283600, Os03g0391400, Os03g0780800, Os03g0840800, Os05g0171000, Os05g0317200, Os05g0358700, Os05g0495700, Os05g0502200, Os05g0535400, Os06g0204400, Os06g0226950, Os06g0330400, Os06g0604200, Os06g0604300, Os07g0200700, Os07g0229800, Os07g0260400, Os07g0416900, Os07g0531600, Os07g0563000, Os07g0693800, Os08g0161800, Os09g0421300, Os09g0438400, Os09g0543100, Os10g0105700, Os10g0189600, Os10g0327300, Os10g0497100, Os10g0524400, Os10g0577900, Os11g0105800, Os11g0516000, Os11g0637800, Os12g0104400, Os12g0168700, Os12g0628400, PLD1, PLD2, PSD1, PSD2, PSS1, PSS2, PSS3, SDC1, SPL
Oryza glaberrima genes: LOC127781876